Organism: Escherichia coli K-12 MG1655
Source: RegulonDB 14.5
Location: 4624895-4628547, forward strand
Promoter sequences: the transcription start is the capital letter

Genes in order:
1. serB (b4388): phosphoserine phosphatase
2. radA (b4389): DNA recombination protein
3. nadR (b4390): DNA-binding transcriptional repressor/NMN adenylyltransferase NadR

Transcription units:
- serB. Weak evidence.
- radA, nadR. Weak evidence.
- serB, radA, from promoter serBp, start -39 from serB, sequence ccctttgaaaatttgagacttaatgttgccagaagcaatggatacaaggtagcctcatgcGttattttccctgcttcgaac. Strong evidence, PMID 1327967.

Operon: radA-nadR
